Reaction: Spike glycoprotein RBD + DPP4 <-> Spike glycoprotein RBD-DPP4 complex (SABIO-RK)

Middle East respiratory syndrome-related coronavirus: enzyme, DPP4 (P27487), S (K0BRG7). Source: Characterization of the receptor-binding domain (RBD) of 2019 novel coronavirus: implication for development of RBD protein as a viral attachment inhibitor and vaccine (PMID 32203189).
  DPP4 + Spike glycoprotein RBD => Spike glycoprotein RBD-DPP4 complex